Organism: Homo sapiens
Source: DisGeNet, disease

Members (2):
- B3GAT3, CHST3

Category: MULTIPLE JOINT DISLOCATIONS, SHORT STATURE, AND CRANIOFACIAL DYSMORPHISM WITH OR WITHOUT CONGENITAL HEART DEFECTS